PathWhiz transport with no transporter recorded (Bos taurus)

PE(20:0/22:5(7Z,10Z,13Z,16Z,19Z)): Endoplasmic Reticulum Membrane <=> Mitochondrial Inner Membrane
PS(20:0/22:6(4Z,7Z,10Z,13Z,16Z,19Z)): Endoplasmic Reticulum Membrane => Mitochondrial Inner Membrane
PE(20:0/22:6(4Z,7Z,10Z,13Z,16Z,19Z)): Endoplasmic Reticulum Membrane <=> Mitochondrial Inner Membrane
PS(20:0/24:0): Endoplasmic Reticulum Membrane => Mitochondrial Inner Membrane
PE(20:0/24:0): Endoplasmic Reticulum Membrane <=> Mitochondrial Inner Membrane
PS(20:0/24:1(15Z)): Endoplasmic Reticulum Membrane => Mitochondrial Inner Membrane
PE(20:0/24:1(15Z)): Endoplasmic Reticulum Membrane <=> Mitochondrial Inner Membrane
PS(20:1(11Z)/20:1(11Z)): Endoplasmic Reticulum Membrane => Mitochondrial Inner Membrane
PE(20:1(11Z)/20:1(11Z)): Endoplasmic Reticulum Membrane <=> Mitochondrial Inner Membrane
PS(20:1(11Z)/20:2(11Z,14Z)): Endoplasmic Reticulum Membrane => Mitochondrial Inner Membrane
PE(20:1(11Z)/20:2(11Z,14Z)): Endoplasmic Reticulum Membrane <=> Mitochondrial Inner Membrane
PS(20:1(11Z)/20:3(5Z,8Z,11Z)): Endoplasmic Reticulum Membrane => Mitochondrial Inner Membrane
PE(20:1(11Z)/20:3(5Z,8Z,11Z)): Endoplasmic Reticulum Membrane <=> Mitochondrial Inner Membrane
PS(20:1(11Z)/20:3(8Z,11Z,14Z)): Endoplasmic Reticulum Membrane => Mitochondrial Inner Membrane
PE(20:1(11Z)/20:3(8Z,11Z,14Z)): Endoplasmic Reticulum Membrane <=> Mitochondrial Inner Membrane
PS(20:1(11Z)/20:4(5Z,8Z,11Z,14Z)): Endoplasmic Reticulum Membrane => Mitochondrial Inner Membrane
PE(20:1(11Z)/20:4(5Z,8Z,11Z,14Z)): Endoplasmic Reticulum Membrane <=> Mitochondrial Inner Membrane
PS(20:1(11Z)/20:4(8Z,11Z,14Z,17Z)): Endoplasmic Reticulum Membrane => Mitochondrial Inner Membrane
PE(20:1(11Z)/20:4(8Z,11Z,14Z,17Z)): Endoplasmic Reticulum Membrane <=> Mitochondrial Inner Membrane
PS(20:1(11Z)/20:5(5Z,8Z,11Z,14Z,17Z)): Endoplasmic Reticulum Membrane => Mitochondrial Inner Membrane
PE(20:1(11Z)/20:5(5Z,8Z,11Z,14Z,17Z)): Endoplasmic Reticulum Membrane <=> Mitochondrial Inner Membrane
PS(20:1(11Z)/22:0): Endoplasmic Reticulum Membrane => Mitochondrial Inner Membrane
PE(20:1(11Z)/22:0): Endoplasmic Reticulum Membrane <=> Mitochondrial Inner Membrane
PS(20:1(11Z)/22:1(13Z)): Endoplasmic Reticulum Membrane => Mitochondrial Inner Membrane
PE(20:1(11Z)/22:1(13Z)): Endoplasmic Reticulum Membrane <=> Mitochondrial Inner Membrane
PS(20:1(11Z)/22:2(13Z,16Z)): Endoplasmic Reticulum Membrane => Mitochondrial Inner Membrane
PE(20:1(11Z)/22:2(13Z,16Z)): Endoplasmic Reticulum Membrane <=> Mitochondrial Inner Membrane
PS(20:1(11Z)/22:4(7Z,10Z,13Z,16Z)): Endoplasmic Reticulum Membrane => Mitochondrial Inner Membrane
PE(20:1(11Z)/22:4(7Z,10Z,13Z,16Z)): Endoplasmic Reticulum Membrane <=> Mitochondrial Inner Membrane
PS(20:1(11Z)/22:5(4Z,7Z,10Z,13Z,16Z)): Endoplasmic Reticulum Membrane => Mitochondrial Inner Membrane
PE(20:1(11Z)/22:5(4Z,7Z,10Z,13Z,16Z)): Endoplasmic Reticulum Membrane <=> Mitochondrial Inner Membrane
PS(20:1(11Z)/22:5(7Z,10Z,13Z,16Z,19Z)): Endoplasmic Reticulum Membrane => Mitochondrial Inner Membrane
PE(20:1(11Z)/22:5(7Z,10Z,13Z,16Z,19Z)): Endoplasmic Reticulum Membrane <=> Mitochondrial Inner Membrane
PS(20:1(11Z)/22:6(4Z,7Z,10Z,13Z,16Z,19Z)): Endoplasmic Reticulum Membrane => Mitochondrial Inner Membrane
PE(20:1(11Z)/22:6(4Z,7Z,10Z,13Z,16Z,19Z)): Endoplasmic Reticulum Membrane <=> Mitochondrial Inner Membrane
PS(20:1(11Z)/24:0): Endoplasmic Reticulum Membrane => Mitochondrial Inner Membrane
PE(20:1(11Z)/24:0): Endoplasmic Reticulum Membrane <=> Mitochondrial Inner Membrane
PS(20:1(11Z)/24:1(15Z)): Endoplasmic Reticulum Membrane => Mitochondrial Inner Membrane
PE(20:1(11Z)/24:1(15Z)): Endoplasmic Reticulum Membrane <=> Mitochondrial Inner Membrane
PS(20:2(11Z,14Z)/20:2(11Z,14Z)): Endoplasmic Reticulum Membrane => Mitochondrial Inner Membrane
PE(20:2(11Z,14Z)/20:2(11Z,14Z)): Endoplasmic Reticulum Membrane <=> Mitochondrial Inner Membrane
PS(20:2(11Z,14Z)/20:3(5Z,8Z,11Z)): Endoplasmic Reticulum Membrane => Mitochondrial Inner Membrane
PE(20:2(11Z,14Z)/20:3(5Z,8Z,11Z)): Endoplasmic Reticulum Membrane <=> Mitochondrial Inner Membrane
PS(20:2(11Z,14Z)/20:3(8Z,11Z,14Z)): Endoplasmic Reticulum Membrane => Mitochondrial Inner Membrane
PE(20:2(11Z,14Z)/20:3(8Z,11Z,14Z)): Endoplasmic Reticulum Membrane <=> Mitochondrial Inner Membrane
PS(20:2(11Z,14Z)/20:4(5Z,8Z,11Z,14Z)): Endoplasmic Reticulum Membrane => Mitochondrial Inner Membrane
PE(20:2(11Z,14Z)/20:4(5Z,8Z,11Z,14Z)): Endoplasmic Reticulum Membrane <=> Mitochondrial Inner Membrane
PS(20:2(11Z,14Z)/20:4(8Z,11Z,14Z,17Z)): Endoplasmic Reticulum Membrane => Mitochondrial Inner Membrane
PE(20:2(11Z,14Z)/20:4(8Z,11Z,14Z,17Z)): Endoplasmic Reticulum Membrane <=> Mitochondrial Inner Membrane
PS(20:2(11Z,14Z)/20:5(5Z,8Z,11Z,14Z,17Z)): Endoplasmic Reticulum Membrane => Mitochondrial Inner Membrane
PE(20:2(11Z,14Z)/20:5(5Z,8Z,11Z,14Z,17Z)): Endoplasmic Reticulum Membrane <=> Mitochondrial Inner Membrane
PS(20:2(11Z,14Z)/22:0): Endoplasmic Reticulum Membrane => Mitochondrial Inner Membrane
PE(20:2(11Z,14Z)/22:0): Endoplasmic Reticulum Membrane <=> Mitochondrial Inner Membrane
PS(20:2(11Z,14Z)/22:1(13Z)): Endoplasmic Reticulum Membrane => Mitochondrial Inner Membrane
PE(20:2(11Z,14Z)/22:1(13Z)): Endoplasmic Reticulum Membrane <=> Mitochondrial Inner Membrane
PS(20:2(11Z,14Z)/22:2(13Z,16Z)): Endoplasmic Reticulum Membrane => Mitochondrial Inner Membrane
PE(20:2(11Z,14Z)/22:2(13Z,16Z)): Endoplasmic Reticulum Membrane <=> Mitochondrial Inner Membrane
PS(20:2(11Z,14Z)/22:4(7Z,10Z,13Z,16Z)): Endoplasmic Reticulum Membrane => Mitochondrial Inner Membrane
PE(20:2(11Z,14Z)/22:4(7Z,10Z,13Z,16Z)): Endoplasmic Reticulum Membrane <=> Mitochondrial Inner Membrane
PS(20:2(11Z,14Z)/22:5(4Z,7Z,10Z,13Z,16Z)): Endoplasmic Reticulum Membrane => Mitochondrial Inner Membrane
PE(20:2(11Z,14Z)/22:5(4Z,7Z,10Z,13Z,16Z)): Endoplasmic Reticulum Membrane <=> Mitochondrial Inner Membrane
PS(20:2(11Z,14Z)/22:5(7Z,10Z,13Z,16Z,19Z)): Endoplasmic Reticulum Membrane => Mitochondrial Inner Membrane
PE(20:2(11Z,14Z)/22:5(7Z,10Z,13Z,16Z,19Z)): Endoplasmic Reticulum Membrane <=> Mitochondrial Inner Membrane
PS(20:2(11Z,14Z)/22:6(4Z,7Z,10Z,13Z,16Z,19Z)): Endoplasmic Reticulum Membrane => Mitochondrial Inner Membrane
PE(20:2(11Z,14Z)/22:6(4Z,7Z,10Z,13Z,16Z,19Z)): Endoplasmic Reticulum Membrane <=> Mitochondrial Inner Membrane
PS(20:2(11Z,14Z)/24:0): Endoplasmic Reticulum Membrane => Mitochondrial Inner Membrane
PE(20:2(11Z,14Z)/24:0): Endoplasmic Reticulum Membrane <=> Mitochondrial Inner Membrane
PS(20:2(11Z,14Z)/24:1(15Z)): Endoplasmic Reticulum Membrane => Mitochondrial Inner Membrane
PE(20:2(11Z,14Z)/24:1(15Z)): Endoplasmic Reticulum Membrane <=> Mitochondrial Inner Membrane
PS(20:3(5Z,8Z,11Z)/20:3(5Z,8Z,11Z)): Endoplasmic Reticulum Membrane => Mitochondrial Inner Membrane
PE(20:3(5Z,8Z,11Z)/20:3(5Z,8Z,11Z)): Endoplasmic Reticulum Membrane <=> Mitochondrial Inner Membrane
PS(20:3(5Z,8Z,11Z)/20:3(8Z,11Z,14Z)): Endoplasmic Reticulum Membrane => Mitochondrial Inner Membrane
PE(20:3(5Z,8Z,11Z)/20:3(8Z,11Z,14Z)): Endoplasmic Reticulum Membrane <=> Mitochondrial Inner Membrane
PS(20:3(5Z,8Z,11Z)/20:4(5Z,8Z,11Z,14Z)): Endoplasmic Reticulum Membrane => Mitochondrial Inner Membrane
PE(20:3(5Z,8Z,11Z)/20:4(5Z,8Z,11Z,14Z)): Endoplasmic Reticulum Membrane <=> Mitochondrial Inner Membrane
PS(20:3(5Z,8Z,11Z)/20:4(8Z,11Z,14Z,17Z)): Endoplasmic Reticulum Membrane => Mitochondrial Inner Membrane
PE(20:3(5Z,8Z,11Z)/20:4(8Z,11Z,14Z,17Z)): Endoplasmic Reticulum Membrane <=> Mitochondrial Inner Membrane
PS(20:3(5Z,8Z,11Z)/20:5(5Z,8Z,11Z,14Z,17Z)): Endoplasmic Reticulum Membrane => Mitochondrial Inner Membrane
PE(20:3(5Z,8Z,11Z)/20:5(5Z,8Z,11Z,14Z,17Z)): Endoplasmic Reticulum Membrane <=> Mitochondrial Inner Membrane
PS(20:3(5Z,8Z,11Z)/22:0): Endoplasmic Reticulum Membrane => Mitochondrial Inner Membrane
PE(20:3(5Z,8Z,11Z)/22:0): Endoplasmic Reticulum Membrane <=> Mitochondrial Inner Membrane
PS(20:3(5Z,8Z,11Z)/22:1(13Z)): Endoplasmic Reticulum Membrane => Mitochondrial Inner Membrane
PE(20:3(5Z,8Z,11Z)/22:1(13Z)): Endoplasmic Reticulum Membrane <=> Mitochondrial Inner Membrane
PS(20:3(5Z,8Z,11Z)/22:2(13Z,16Z)): Endoplasmic Reticulum Membrane => Mitochondrial Inner Membrane
PE(20:3(5Z,8Z,11Z)/22:2(13Z,16Z)): Endoplasmic Reticulum Membrane <=> Mitochondrial Inner Membrane
PS(20:3(5Z,8Z,11Z)/22:4(7Z,10Z,13Z,16Z)): Endoplasmic Reticulum Membrane => Mitochondrial Inner Membrane
PE(20:3(5Z,8Z,11Z)/22:4(7Z,10Z,13Z,16Z)): Endoplasmic Reticulum Membrane <=> Mitochondrial Inner Membrane
PS(20:3(5Z,8Z,11Z)/22:5(4Z,7Z,10Z,13Z,16Z)): Endoplasmic Reticulum Membrane => Mitochondrial Inner Membrane
PE(20:3(5Z,8Z,11Z)/22:5(4Z,7Z,10Z,13Z,16Z)): Endoplasmic Reticulum Membrane <=> Mitochondrial Inner Membrane
PS(20:3(5Z,8Z,11Z)/22:5(7Z,10Z,13Z,16Z,19Z)): Endoplasmic Reticulum Membrane => Mitochondrial Inner Membrane
PE(20:3(5Z,8Z,11Z)/22:5(7Z,10Z,13Z,16Z,19Z)): Endoplasmic Reticulum Membrane <=> Mitochondrial Inner Membrane